citral
Stomoxys calcitrans, Comparative Toxicogenomics Database, MeSH C007076

Effects on cell and tissue processes:
- citral results in increased chemosensory behavior (PMID 23564737)
- citral results in decreased flight behavior (PMID 23564737)
- citral results in increased positive regulation of chemorepellent activity (PMID 23564737)
- citral results in decreased positive regulation of host-seeking behavior (PMID 23564737)
